Possible Homo sapiens genes, matched automatically to the figure's text: PTEN, SSBP1, HMGB3

Caption: Schematic model illustrating the proposed role of HMGB3 in regulating HMGB3 recruited and interacts with SSBP1, inducing its nuclear translocation and reprogramming mitochondrial metabolism. This process elevates cytoplasmic reactive oxygen species (ROS) levels, which subsequently activates the PI3K‐Akt signaling pathway through downregulating phosphatase and tensin homolog (PTEN), ultimately promoting tumor cell proliferation, migration, invasion, and EMT. Akt, protein kinase B; HMGB3, high mobility group protein box 3; LUAD, lung adenocarcinoma; PTEN, phosphatase and tensin homolog; ROS, reactive oxygen species; SSBP1, single‐stranded DNA‐binding protein 1
Paper: HMGB3 promotes brain metastasis of lung adenocarcinoma by recruiting SSBP1 for nuclear translocation to remodel mitochondrial metabolism. Huanhuan Cui, et al. Cancer Commun (Lond). 2025 Dec;45(12). PMC12728482, F8
Pathway figure: Schematic model illustrating the proposed role of HMGB3 in regulating HMGB3 recruited and interacts with SSBP1, inducing its nuclear translocation and reprogramming mitochondrial metabolism
